Organism: Schizosaccharomyces pombe 972h-

Components:
1. apl2 (AP-1 complex subunit beta-1, UniProt O43079)
2. apm1 (AP-1 complex subunit mu-1, UniProt Q9HFE5)
3. vas2 (AP-1 complex subunit sigma-1, UniProt Q9P7N2)
4. apl4 (AP-1 complex subunit gamma-1, UniProt Q9UU81)

Evidence: biological system reconstruction evidence based on inference from background scientific knowledge used in manual assertion (ECO:0005547)
References: PMID 19624755

Complex: Adaptor complex AP-1
Complex Portal accession: CPX-26625
Also called: Adapter complex AP-1

Plays a central role in clathrin-coated vesicle formation by coupling coat assembly and cargo collection. Binds short linear motifs on cargo proteins and incorporates them into the clathrin coat of forming vesicles. Mediates the bi-directional transfer of membrane proteins between the trans-Golgi network and the early endosome.

Properties: Consists of a core complex with two appendages projecting from the large (L) subunits via flexible linkers which bind a variety of regulatory proteins which may contribute to substrate specificity.

Gene Ontology: AP-1 adaptor complex (GO:0030121); vesicle targeting, trans-Golgi to endosome (GO:0048203); clathrin binding (GO:0030276)